Possible Homo sapiens genes, matched automatically to the figure's text: EMX2, LHX9, WT1, SF1, RSPO1, SRY, WNT4, SOX9, FGF9, AMH, DHH, INHBB, FST

Caption: Gonad function and sexual differentiation. As shown, several major gene products influence the formation of the bipotential gonad (light gray), the development of the ovary (white), and the development of the testis (dark gray). SF1 is a central player in the bipotential gonad, being regulated by WT1, LHX9, and M33 (CBX2), and at other steps in gonadal differentiation. In XY gonads, SRY functions in a short window in pre-Sertoli cells to up-regulate the transcription of SOX9 that is already expressed at low levels through the action of SF1. This higher SOX9 expression then suppresses SRY in a negative feedback loop and also up-regulates itself through the combined actions of SF1 and SOX9 on the SOX9 promoter. SOX9 also up-regulates FGF9 that signals back through FGFR2 to maintain/increase SOX9 expression. The ovarian differentiation pathway involves RSPO1 increasing the signaling of WNT4, which up-regulates β-catenin. β-catenin acts to up-regulate WNT4 and other proteins such as FST. The testis pathway appears to mainly antagonize this pathway through decreasing β-catenin levels. Likewise, β-catenin antagonizes the testis pathway by destabilizing SOX9.
Paper: The Mammalian Ovary from Genesis to Revelation. Mark A. Edson, et al. Endocr Rev. 2009 Oct;30(6):624-712. PMC2761115, F2
Pathway figure: Gonad function and sexual differentiation
